Reaction: S-adenosyl-L-homocysteine + (S)-nororientaline + H(+) = S-adenosyl-L-methionine + (S)-6-O-methylnorlaudanosoline
Mass and charge balanced.
Compounds:
- S-adenosyl-L-homocysteine (MNXM1102167; chebi:57856), C14H20N6O5S, charge 0, SMILES NC1=NC=NC2=C1N=CN2[C@@H]1O[C@H](CSCC[C@H]([NH3+])C(=O)[O-])[C@@H](O)[C@H]1O
- (S)-nororientaline (MNXM1371623; chebi:28594), C18H21NO4, charge 0, SMILES COC1=C(O)C=CC(C[C@@H]2NCCC3=CC(OC)=C(O)C=C32)=C1
- H(+) (MNXM1; mnx:PROTON), H, charge 1, SMILES [H+]
- S-adenosyl-L-methionine (MNXM1363767; chebi:59789), C15H23N6O5S, charge 1, SMILES C[S+](CC[C@H]([NH3+])C(=O)[O-])C[C@H]1O[C@@H](N2C=NC3=C2N=CN=C3N)[C@H](O)[C@@H]1O
- (S)-6-O-methylnorlaudanosoline (MNXM2340; chebi:27460), C17H19NO4, charge 0, SMILES COC1=C(O)C=C2C(=C1)CCN[C@H]2CC1=CC(O)=C(O)C=C1

The same reaction in each source database:
- KEGG: S-Adenosyl-L-methionine + (S)-6-O-Methylnorlaudanosoline <=> S-Adenosyl-L-homocysteine + (S)-Nororientaline

Names: S-adenosyl-L-methionine:6-O-methylnorlaudanosoline 5'-O-methyltransferase; 6-O-methylnorlaudanosoline 5'-O-methyltransferase
EC numbers: 2.1.1.121 (6-O-methylnorlaudanosoline 5'-O-methyltransferase)
Source identifiers: KEGG R05213
MetaNetX MNXR197930
